# farnesol dehydrogenase (NADP+)
EC 1.1.1.216
Class: Oxidoreductases > Acting on the CH-OH group of donors > With NAD+ or NADP+ as acceptor
Systematic name: (2E,6E)-farnesol:NADP+ 1-oxidoreductase
Also called: NADP+-farnesol dehydrogenase; farnesol (nicotinamide adenine dinucleotide phosphate) dehydrogenase

[Reaction]
- (2E,6E)-farnesol + NADP+ = (2E,6E)-farnesal + NADPH + H+

[Reactions in KEGG]
- (2E,6E)-Farnesol + NADP+ <=> 2-trans,6-trans-Farnesal + NADPH + H+ (R03264)

[Substrates]
- (2E,6E)-farnesol; NADP+

[Products]
- (2E,6E)-farnesal; NADPH; H+

[Pathways]
- Terpenoid backbone biosynthesis (map00900)
- Insect hormone biosynthesis (map00981)
- Metabolic pathways (map01100)
- Biosynthesis of secondary metabolites (map01110)

[Comment]
- Also acts, more slowly, on (2Z,6E)-farnesol, geraniol, citronerol and nerol.

[Orthologs]
- NADP+-dependent farnesol dehydrogenase (FOHSDR, K15890)

[History]
- EC 1.1.1.216 created 1989

[References]
- Inoue H et al. Characterization and activity change of farnesol dehydrogenase in black rot fungus-infected sweet-potato. Agric Biol Chem 48:733-738 (1984)
